Text mining of the figure suggests these Homo sapiens genes: QPRT, ACMSD, NMNAT1, NMNAT3, NMNAT2, NADK, NMRK2, NAMPT, NMRK1

Caption: Nicotinic acid mononucleotide (NAMN) levels are maintained by 3 independent pathways (see light blue arrows). First, the Preiss-Handler pathway uses dietary nicotinic acid (NA) and the enzyme nicotinic acid phosphoribosyltransferase (NAPRT1) to generate NAMN, which is then transformed into nicotinic acid adenine dinucleotide (NAAD) by NAMN transferase (NMNAT) and finally into NAD+ by NAD+ synthase (NADS). Second, the de novo synthesis pathway of NAD+ from tryptophan occurs through the kynurenine pathway to produce 2-amino-3-carboxymuconate semialdehyde (ACMS). This metabolite is converted nonenzymatically into quinolinc acid (QUIN), which is transformed into NAMN by quinolinate phosphoribosyltransferase (QPRT). Third, nicotinic acid riboside (NAR) is converted into NAMN by nicotinamide riboside kinase (NMRK2). The second and third pathways converge with the Preiss-Handler pathway via NAMN. The NAD salvage pathway recycles the nicotinamide generated as a by-product of the enzymatic activities of NAD+-consuming enzymes. Nicotinamide phosphoribosyltransferase (NAMPT) recycles nicotinamide into nicotinamide mononucleotide (NMN). NAD+ is converted to nicotinamide adenine dinucleotide phosphate (NADP) by NAD+ kinase (NADK). Pathways are described at https://reactome.org/content/detail/R-HSA-197264 and by Verdin et al. ACMSD indicates aminocarboxymuconate semialdehyde decarboxylase; AMS, α-aminomuconate semialdehyde; NADH, reduced form of nicotinamide adenine dinucleotide; NADPH, reduced form of nicotinamide adenine dinucleotide phosphate; NAM, nicotinamide; NR, nicotinamide riboside; and TCA, tricarboxylic acid cycle.
Paper: Association of Schizophrenia Risk With Disordered Niacin Metabolism in an Indian Genome-wide Association Study. Sathish Periyasamy, et al. JAMA Psychiatry. 2019 Oct;76(10):1026-1034. PMC6613304, F5
Pathway figure: Nicotinamide Adenine Dinucleotide (NAD+) Biosynthetic Pathways
